Type: chemical
Organism: Homo sapiens

Targets:
[this chemical] down-regulates GSK3B by chemical inhibition. Other

Regulator: 3-(3-oxo-1H-indol-2-ylidene)-1H-indol-2-one
Identifier: CHEBI:92322